Text mining of the figure suggests these Homo sapiens genes: FADD, RIPK1, TRAF3, ISG15, MAVS, IRF9, TBK1, GYPB, IRF3, PIN1, IFNE

Caption: BRO priming of interferon response pathway in the absence of virus. Regulation of the interferon response factor (IRF) activation by PRR (pattern recognition receptors) by BRO in the absence of virus. Pathway obtained using IPA. Red or pink (upregulated), green (downregulated), gray or white (does not meet cut-off criteria or not involved in the pathway). Black solid arrows (direct interaction); black dotted arrows (indirect interaction).
Paper: Transcriptomic Analysis Reveals Priming of The Host Antiviral Interferon Signaling Pathway by Bronchobini® Resulting in Balanced Immune Response to Rhinovirus Infection in Mouse Lung Tissue Slices. Stella Marie Reamon-Buettner, et al. Int J Mol Sci. 2019 May;20(9):2242. PMC6540047, Figure 5
Pathway figure: BRO priming of interferon response pathway in the absence of virus
